Relations of Homo sapiens CKLF in Comparative Toxicogenomics Database, through Pathway Commons
Pathway Commons computed the links between genes from records about chemicals. Many just mean that two genes share a chemical or a treatment in the cited papers.

CKLF has its expression controlled by INS [PMID 28628672].
CKLF has its state changed by AQP7 [PMID 11972053, 32406909]; AQP9 [PMID 11972053, 19341753, 32406909]; AS3MT [PMID 28537708, 32406909]; CTSL [PMID 23968587, 32406909]; GSTO1 [PMID 16930657, 32406909]; PNP [PMID 12928150, 19248796, 32406909]; SLCO1B1 [PMID 16479312, 32406909].
CKLF is affected by 17beta-estradiol [PMID 21826169, 23019147]; 2,3,7,8-tetrachlorodibenzodioxine [PMID 22574217]; 2-methylcholine [PMID 21179406]; 3-isobutyl-1-methyl-7H-xanthine [PMID 28628672]; AM-251 [PMID 16500647]; Enterolactone [PMID 19167446]; N(alpha)-methyl-L-tryptophan [PMID 31054353]; acrylamide [PMID 32763439]; aflatoxin B1 [PMID 27153756]; arsenite(3-) [PMID 32406909]; benzo[a]pyrene [PMID 27901495]; bisphenol A [PMID 21826169, 25181051, 28628672]; calcitriol [PMID 21592394]; cobalt dichloride [PMID 19320972, 19376846]; copper(II) sulfate [PMID 19549813]; coumestrol [PMID 19167446]; cyclosporin A [PMID 20106945, 25562108]; dexamethasone [PMID 28628672]; dimethyl sulfoxide [PMID 24834073]; folic acid [PMID 21867686, 25629700]; indometacin [PMID 28628672]; isobutanol [PMID 29432896]; nickel atom [PMID 25583101]; paracetamol [PMID 21420995]; quercetin [PMID 21632981].
CKLF is affected by sarin [PMID 19522546]; silicon dioxide [PMID 25895662]; sunitinib [PMID 31533062]; testosterone [PMID 20844152, 21592394]; valproic acid [PMID 21427059, 23179753, 25979313, 29154799].
CKLF is in a complex with G3BP1.